MAPK pathway has key roles in c-MYC mediated EMT process during tumor progression
C-MYC as a key effector of WNT, PI3K/AKT, MAPK, and TGF-β signaling pathways in regulation of epithelial-mesenchymal transition during tumor metastasis. Meysam Moghbeli, et al. Cancer Cell Int. 2026;26(NA). PMC13285504, F1

MAPK pathway has key roles in c-MYC mediated EMT process during tumor progression. (Created with BioRender.com)

Candidate Homo sapiens genes, from OCR of the figure and alias matching: EGF, VPS33B, RAE1, GSK3B, BMAL1
